RutR regulon
Cupriavidus taiwanensis, RegPrecise 3

Biological process: Pyrimidine utilization
Effector: Uracil
Regulator family: TetR
Regulator locus tag: RALTA_B1431
Regulog: RutR - Ralstonia
Regulator type: Transcription factor
Regulation mode: repressor (activator)
Size: 5 genes in 1 operons
Method: comparative genomics reconstruction; positions are relative to the first gene's start codon

Regulated operons:
Operon ribA2-PF07958-upp-rutR-codA
  Site: ACCTGACCGATTGGTCAGGA at -43 (score 7.1)
  ribA2 (RALTA_B1434): GTP cyclohydrolase II (EC 3.5.4.25 ) homolog
  PF07958 (RALTA_B1433): Conserved hypothetical protein
  upp (RALTA_B1432): Uracil phosphoribosyltransferase (EC 2.4.2.9)
  rutR (RALTA_B1431): Transcriptional regulator, TetR family
  codA (RALTA_B1430): Cytosine deaminase (EC 3.5.4.1)
